MNXR132985: 6-phosphofructo-2-kinase

Reaction: D-tagatofuranose 6-phosphate + ATP = D-Tagatose 2,6-bisphosphate + ADP
Not balanced or not checked.
Compounds:
- D-tagatofuranose 6-phosphate (MNXM1107945; chebi:58695), C6H11O9P, charge -2, SMILES O=P([O-])([O-])OC[C@H]1OC(O)(CO)[C@@H](O)[C@H]1O
- ATP (MNXM3; chebi:30616), C10H12N5O13P3, charge -4, SMILES NC1=NC=NC2=C1N=CN2[C@@H]1O[C@H](COP(=O)([O-])OP(=O)([O-])OP(=O)([O-])[O-])[C@@H](O)[C@H]1O
- D-Tagatose 2,6-bisphosphate (MNXM167584; sabiorkM:20842)
- ADP (MNXM40333; chebi:456216), C10H12N5O10P2, charge -3, SMILES NC1=NC=NC2=C1N=CN2[C@@H]1O[C@H](COP(=O)([O-])OP(=O)([O-])[O-])[C@@H](O)[C@H]1O
EC numbers: 2.7.1.105 (6-phosphofructo-2-kinase)

The same reaction in each source database:
- SABIO-RK 6840: ATP + D-Tagatose 6-phosphate = ADP + D-Tagatose 2,6-bisphosphate
